ribosomal protein S6 kinase A3
Class: enzyme
Family: RSK subfamily
Genes: human RPS6KA3; mouse Rps6ka3; rat Rps6ka3

Ligands:
1. BI-D1870 (inhibitor, inhibition, family selective; pIC50 7.6; human; PMID 17040210)
2. BIX 02565 (inhibitor, inhibition, selective; pIC50 9.0; human; PMID 22056746)
3. FMK (inhibitor, inhibition; pIC50 7.8; human; PMID 17259979)
4. compound 25b [PMID: 22564207] (inhibitor, inhibition; pIC50 7.9; human; PMID 22564207)
5. compound 8h [PMID: 22765894] (inhibitor, inhibition; pIC50 8.5; human; PMID 22765894)